Reaction: 9,9-dicis-zeta-Carotene (MNXM1092808) [side 1] + 2 Plastoquinone (MNXM145596) [side 2] = 7,7',9,9'-tetra-cis-lycopene (MNXM1094326) [side 1] + 2 Plastoquinol (MNXM145595) [side 2]
Not balanced or not checked. Transport between compartments.
Compounds:
- 9,9-dicis-zeta-Carotene (MNXM1092808; biggM:dczcaro)
- Plastoquinone (MNXM145596; biggM:pq)
- 7,7',9,9'-tetra-cis-lycopene (MNXM1094326; chebi:62466), C40H56, charge 0, SMILES CC(C)=CCC/C(C)=C/C=C\C(C)=C/C=C/C(C)=C/C=C/C=C(C)/C=C/C=C(C)\C=C/C=C(\C)CCC=C(C)C
- Plastoquinol (MNXM145595; biggM:pqh2)

The same reaction in each source database:
- BiGG: 2 Plastoquinol [um] + 7,9,7,9-tetracis-Lycopene [cytosol] = 2 Plastoquinone [um] + 9,9-dicis-zeta-Carotene [cytosol]

Names: 7,9,9-tricis-neurosporene:quinone oxidoreductase

Source identifiers: BiGG ZCARDS
MetaNetX MNXR163290
